Pathway: molybdopterin biosynthesis
Organism: Rhodopseudomonas palustris (strain TIE-1)

Class: Cofactor biosynthesis

Member: GTP 3',8-cyclase, gene moaA (Rpal_2191), UniProt B3QCQ7, EC 4.1.99.22
  GTP + AH2 + S-adenosyl-L-methionine = (8S)-3',8-cyclo-7,8-dihydroguanosine 5'-triphosphate + 5'-deoxyadenosine + L-methionine + A + H(+) [RHEA:49576]
  Cofactors: [4Fe-4S] cluster
  Function: Catalyzes the cyclization of GTP to (8S)-3',8-cyclo-7,8-dihydroguanosine 5'-triphosphate.
  Evidence for the pathway: by sequence model
